Relations of Homo sapiens ATP6V0D1 in Recon X, through Pathway Commons
Pathway Commons derived these pairs by rule from the database's reactions. Any PMIDs belong to those reactions, and may not test the pair.

ATP6V0D1 catalyses a step that follows the step catalysed by ABTB2 [PMID 1657986, 10224039, 12054464, 12628346]; AQP8 [PMID 10224039, 12628346, 15749715]; CA1 [PMID 120192, 234739, 1554744, 2169869, 3080418, 4994926 and 21 more]; CA12 [PMID 7574487, 10224039, 11101628, 11172051, 11676494, 12628346 and 1 more]; CA13 [PMID 120192, 234739, 1554744, 2169869, 3080418, 4994926 and 21 more]; CA2 [PMID 120192, 234739, 1554744, 2169869, 3080418, 4994926 and 21 more]; CA3 [PMID 120192, 234739, 1554744, 2169869, 3080418, 4994926 and 21 more]; CA4 [PMID 7574487, 10224039, 11101628, 11172051, 11676494, 12628346 and 1 more]; CA7 [PMID 120192, 234739, 1554744, 2169869, 3080418, 4994926 and 21 more]; CA9 [PMID 7574487, 10224039, 11101628, 11172051, 11676494, 12628346 and 1 more]; CAT [PMID 1657986, 10224039, 12054464, 12628346]; ITPA [PMID 10224039, 10727395, 12628346]; NME1 [PMID 9572882, 9916796, 9924799, 10224039, 10888887, 12628346 and 3 more]; NME1-NME2 [PMID 10224039, 12628346]; NME2 [PMID 9572882, 9916796, 9924799, 10224039, 10888887, 12628346 and 3 more]; NME3 [PMID 9572882, 9916796, 10224039, 10888887, 12628346, 18157129 and 2 more]; NME4 [PMID 9098850, 9572882, 9916796, 10224039, 10888887, 12628346 and 3 more]; NME5 [PMID 9572882, 9916796, 10224039, 10888887, 12628346, 18157129 and 2 more]; NME6 [PMID 9572882, 9916796, 10224039, 10888887, 12628346, 18157129 and 2 more]; NME7 [PMID 9572882, 9916796, 10224039, 10888887, 12628346, 18157129 and 2 more]; NUDT2 [PMID 7767787, 9479504, 10224039, 12628346]; PKLR [PMID 1896471, 2040271, 3126495, 10224039, 11960989, 12628346 and 5 more]; PKM [PMID 1896471, 2040271, 3126495, 10224039, 11960989, 12628346 and 5 more]; SGPL1 [PMID 1459, 8132483, 10224039, 12628346, 14598172, 18406340]; SLC25A19 [PMID 10224039, 11226231, 12628346].
ATP6V0D1 catalyses a step that follows the step catalysed by SLC25A4 [PMID 2648994, 5840415, 5857365, 9587671, 10224039, 11809823 and 4 more]; SLC5A1 [PMID 2490366, 8063771, 10224039, 11024018, 11034615, 12628346 and 1 more]; TMEM54 [PMID 10224039, 12628346].
ATP6V0D1 catalyses a step that precedes the step catalysed by AK1 [PMID 40615, 10224039, 11912132, 12628346, 17662945]; AK5 [PMID 9434148, 10224039, 12628346]; AK7 [PMID 10224039, 12628346]; GUK1 [PMID 177353, 211390, 6248551, 8663313, 10224039, 12628346 and 1 more]; MTAP [PMID 2543672, 3091600, 6785752, 10224039, 12628346, 16000004 and 2 more]; NME1 [PMID 9572882, 9916796, 9924799, 10224039, 10888887, 12628346 and 3 more]; NME1-NME2 [PMID 10224039, 12628346]; NME2 [PMID 9572882, 9916796, 9924799, 10224039, 10888887, 12628346 and 3 more]; NME3 [PMID 9572882, 9916796, 10224039, 10888887, 12628346, 18157129 and 2 more]; NME4 [PMID 9098850, 9572882, 9916796, 10224039, 10888887, 12628346 and 3 more]; NME5 [PMID 9572882, 9916796, 10224039, 10888887, 12628346, 18157129 and 2 more]; NME6 [PMID 9572882, 9916796, 10224039, 10888887, 12628346, 18157129 and 2 more]; NME7 [PMID 9572882, 9916796, 10224039, 10888887, 12628346, 18157129 and 2 more]; PKLR [PMID 1896471, 2040271, 3126495, 10224039, 11960989, 12628346 and 5 more]; PKM [PMID 1896471, 2040271, 3126495, 10224039, 11960989, 12628346 and 5 more]; PYGB [PMID 2667896, 3346228, 10224039, 10949035, 12628346, 17662945]; PYGL [PMID 2667896, 3346228, 10224039, 10949035, 12628346, 17662945]; PYGM [PMID 2667896, 3346228, 10224039, 10949035, 12628346, 17662945]; RRM1 [PMID 10224039, 12628346, 14729598]; RRM2 [PMID 10224039, 12628346, 14729598]; SGPL1 [PMID 1459, 8132483, 10224039, 12628346, 14598172, 18406340]; SLC25A4 [PMID 2648994, 5840415, 5857365, 9587671, 10224039, 11809823 and 4 more]; TMEM54 [PMID 10224039, 12628346].
ATP6V0D1 controls consumption of ATP(4-) [PMID 10224039, 12628346, 17662945]; water [PMID 10224039, 12628346, 17662945].
ATP6V0D1 controls production of ADP [PMID 10224039, 12628346]; hydrogenphosphate [PMID 10224039, 12628346, 17662945]; proton [PMID 10224039, 12628346].
ATP6V0D1 is in a complex with ATP6V0A1; ATP6V0A2; ATP6V0A4; ATP6V0B; ATP6V0C [PMID 25002183]; ATP6V0E1; ATP6V1A [PMID 25002183]; ATP6V1B2 [PMID 25002183]; ATP6V1C2; ATP6V1D; ATP6V1E1; ATP6V1F; ATP6V1G1; ATP6V1H; TCIRG1.